Kinetic measurements of one enzymatic reaction
Oryctolagus cuniculus: fructose-bisphosphate aldolase (EC 4.1.2.13), ALDOA (P00883). Source: Site-directed mutagenesis identifies aspartate 33 as a previously unidentified critical residue in the catalytic mechanism of rabbit aldolase A (PMID 8419316).
  forward direction; tissue muscle; rate law Sequential ordered Uni Bi; pH 7.4, 30 °C; concentration(beta-D-Fructose 1,6-bisphosphate) 1.25e-06 to 0.00016 M, concentration(unknown compound) 0.0003 mg/ml, Km(beta-D-Fructose 1,6-bisphosphate) 1.64e-05 ± 1.8e-06 M, Vmax 0.0003467 ± 2.833e-05 katal g^-1
  forward direction; tissue muscle; rate law Sequential ordered Uni Bi; recombinant; pH 7.4, 30 °C; concentration(beta-D-Fructose 1,6-bisphosphate) 1.25e-06 to 0.00016 M, Vmax 0.0003467 ± 8.334e-06 katal g^-1, Km(beta-D-Fructose 1,6-bisphosphate) 1.43e-05 ± 7e-07 M, concentration(unknown compound) 0.0003 mg/ml
  forward direction; tissue muscle; concentration(beta-D-Fructose 1,6-bisphosphate) 1.25e-06 to 0.00016 M, Km(beta-D-Fructose 1,6-bisphosphate) 8e-05 ± 7.4e-08 M, Vmax 6e-08 ± 3e-11 katal g^-1, concentration(Enzyme) 0.1 to 0.35 mg/ml
  forward direction; tissue muscle; concentration(beta-D-Fructose 1,6-bisphosphate) 1.25e-06 to 0.00016 M, concentration(Enzyme) 0.1 to 0.35 mg/ml, Vmax 9.334e-08 ± 2.167e-11 katal g^-1, Km(beta-D-Fructose 1,6-bisphosphate) 3.65e-05 ± 2e-08 M
  forward direction; tissue muscle; Vmax 3.833e-08 ± 1.567e-10 katal g^-1, concentration(beta-D-Fructose 1,6-bisphosphate) 1.25e-06 to 0.00016 M, Km(beta-D-Fructose 1,6-bisphosphate) 0.0001057 ± 5e-08 M, concentration(Enzyme) 0.1 to 0.35 mg/ml
Rattus norvegicus: fructose-bisphosphate aldolase (EC 4.1.2.13). Source: Control of glucose utilization in working perfused rat heart (PMID 7929251).
  forward direction; tissue heart; rate law Michaelis-Menten; pH 7.2, 38 °C; Vmax 0.0009917 ± 4.167e-05 M s^-1, Km(beta-D-Fructose 1,6-bisphosphate) 3.8e-05 M
Saccharomyces cerevisiae: fructose-bisphosphate aldolase (EC 4.1.2.13). Source: Can yeast glycolysis be understood in terms of in vitro kinetics of the constituent enzymes? Testing biochemistry (PMID 10951190).
  forward direction; Km(D-Glyceraldehyde 3-phosphate) 0.002 M, Km(beta-D-Fructose 1,6-bisphosphate) 0.0003 M, Vmax 0.005371 M s^-1, Km(Glycerone phosphate) 0.0024 M, concentration(D-Glyceraldehyde 3-phosphate) 0.00096 M, Keq 0.069, Keq 0.045, Km(D-Glyceraldehyde 3-phosphate) 0.01 M, concentration(beta-D-Fructose 1,6-bisphosphate) 0.00551 M
Saccharomyces cerevisiae: fructose-bisphosphate aldolase (EC 4.1.2.13). Source: Schemes of flux control in a model of Saccharomyces cerevisiae glycolysis (PMID 12180966).
  forward direction; Km(beta-D-Fructose 1,6-bisphosphate) 0.0003 M, Km(Glycerone phosphate) 0.002 M, concentration(Glycerone phosphate) 0.001004 M, Keq 0.069, concentration(beta-D-Fructose 1,6-bisphosphate) 0.006221 M, concentration(D-Glyceraldehyde 3-phosphate) 4.518e-05 M, Vmax 94.69, Ki(D-Glyceraldehyde 3-phosphate) 0.01 M, Km(D-Glyceraldehyde 3-phosphate) 0.0024 M
Saccharomyces cerevisiae: fructose-bisphosphate aldolase (EC 4.1.2.13). Source: Measuring enzyme activities under standardized in vivo-like conditions for systems biology (PMID 20067525).
  forward direction; concentration(beta-D-Fructose 1,6-bisphosphate) 0.002 M, Vmax 1.267e-05 ± 2.667e-06 mol s^-1 g^-1
  forward direction; concentration(beta-D-Fructose 1,6-bisphosphate) 0.002 M, Vmax 2e-05 ± 1.667e-06 mol s^-1 g^-1

Reaction: beta-D-Fructose 1,6-bisphosphate <-> D-Glyceraldehyde 3-phosphate + Glycerone phosphate (SABIO-RK)